Caption: SLC7A11 regulates glucose and glutamine dependencies in cancer cells. (A) SLC7A11 functions to import extracellular cystine in exchange for intracellular glutamate. Extracellular glutamine is imported into the cell and converted to glutamate by Glutaminase. Subsequently, glutamate serves to fuel the TCA cycle via its conversion to α-ketoglutarate and acts as a precursor for GSH synthesis. The other arm of SLC7A11 transporter function imports extracellular cystine. Once imported into the cell, cystine is reduced to cysteine by the consumption of NADPH. Cysteine then serves as the rate limiting precursor for GSH synthesis, and GSH suppresses ROS. NADPH is mainly supplied from glucose via the PPP. Consequently, an imbalance in this metabolic network leads to specific metabolic dependencies in SLC7A11highcancer cells. (B and C) Glutamine dependency: In SLC7A11highcancer cells, increased glutamate export results in a partial depletion of intracellular glutamate that can feed into the TCA cycle. This pushes SLC7A11highcancer cells to uptake more glutamine and activates glutaminase to promote glutamine conversion to glutamate, resulting in glutamine dependency (B). When SLC7A11highcancer cells (with increased glutamate export) are challenged with low glutamine availability, intracellular glutamate is inadequate to fuel the TCA cycle, resulting in anaplesrosis defect and cell growth arrest (C). (D and E) Glucose dependency: In SLC7A11highcancer cells, large amount of extracellular cystine is imported into the cell. Due to its low solubility, buildup of intracellular cystine is likely toxic, forcing cells to quickly reducing cystine to much more soluble cysteine in the cytosol. Because this reaction requires NADPH and cytosolic NADPH is mainly supplied from glucose via the PPP, SLC7A11highcancer cells exhibit glucose-PPP dependency. (D) Limiting glucose availability in SLC7A11highcancer cells leads to NADPH depletion, accumulation of intracellular cystine and other disulfide molecules resulting in disulfide stress and rapid cell death (E). GSH: reduced glutathione, PPP: pentose phosphate pathway, TCA cycle: tricarboxylic acid cycle, αKG: α-ketoglutarate
Paper: Cystine transporter SLC7A11/xCT in cancer: ferroptosis, nutrient dependency, and cancer therapy. Pranavi Koppula, et al. Protein Cell. 2021 Aug;12(8):599-620. PMC8310547, F4
Pathway figure: Cystine transporter SLC7A11/xCT in cancer: ferroptosis, nutrient dependency, and cancer therapy
